Prl2c2
Organism: Mus musculus
Protein name: Prolactin-2C2

Receptors in cell-cell communication lists:
- Prlr (Prolactin receptor): listed by CellTalkDB; PMID 28245452